Relations of Homo sapiens KCNA5 in Comparative Toxicogenomics Database, through Pathway Commons
Pathway Commons computed the links between genes from records about chemicals. Many just mean that two genes share a chemical or a treatment in the cited papers.

KCNA5 has its expression controlled by NOG [PMID 27188386].
KCNA5 is affected by 5-aza-2'-deoxycytidine [PMID 23300844]; Ebastine [PMID 9196279]; Terfenadine [PMID 8772706, 9196279]; Zinc deficiency [PMID 18356318]; acrolein [PMID 22928487]; all-trans-retinoic acid [PMID 21934132, 30416051]; benzo[a]pyrene [PMID 27901495]; bepridil [PMID 11711026]; bis(2-ethylhexyl) phthalate [PMID 31163220]; carbamazepine [PMID 25979313]; cisplatin [PMID 23300844]; diallyl trisulfide [PMID 23272117]; disodium selenite [PMID 18175754]; dorsomorphin [PMID 27188386]; eugenol [PMID 17720863]; fonofos [PMID 22847954]; ketoconazole [PMID 9694927]; parathion [PMID 22847954]; pergolide [PMID 16129789]; phenylmercury acetate [PMID 26272509, 27188386]; progesterone [PMID 18068743]; rotenone [PMID 22928487]; sunitinib [PMID 31533062]; tamoxifen [PMID 15590111]; terbufos [PMID 22847954].
KCNA5 is affected by trichostatin A [PMID 24935251]; valproic acid [PMID 25979313]; vernakalant.